Receptor: Kat2a
Organism: Mus musculus
Protein name: Histone acetyltransferase KAT2A

Ligands in cell-cell communication lists:
- Ctnnb1 (Catenin beta-1): listed by Ding 2016